Organism: Homo sapiens

Regulation collected from pathway and interaction resources:
MYC (Myc proto-oncogene protein) inhibits [this gene product] [SPIKE; PMID 17093053]
AR (Androgen receptor) regulates transcription of [this gene product] [HTRIdb; PMID 20610535]
FOXP3 (Forkhead box protein P3) regulates transcription of [this gene product] [HTRIdb; PMID 20554955]

Intercellular roles and location: transmembrane, transmembrane predicted

Target: ASPHD2
Identifier: Q6ICH7
Protein name: Aspartate beta-hydroxylase domain-containing protein 2